Parageobacillus thermoglucosidasius NCIMB 11955 genome-scale model (BioModels BIOMD0000001084): 00400 - Phenylalanine, tyrosine and tryptophan biosynthesis
Organism: Parageobacillus thermoglucosidasius
27 reactions and 27 genes.

1. L-phenylalanine:NAD+ oxidoreductase (deaminating), EC 1.4.1.20
   H2O + L-Phenylalanine + NAD+ => Ammonium + Phenylpyruvate + NADH + H+  (cytosol)
   Genes: RTMO00140

2. L-Phenylalanine:2-oxoglutarate aminotransferase, EC 2.6.1.57, 2.6.1.5, 2.6.1.9, 2.6.1.1
   L-Phenylalanine + 2-Oxoglutarate <=> Phenylpyruvate + L-Glutamate  (cytosol)
   Genes: RTMO00246 or RTMO03134 or RTMO04309 or RTMO03795 or RTMO00859 or RTMO03310

3. L-Aspartate:2-oxoglutarate aminotransferase, EC 2.6.1.1
   2-Oxoglutarate + L-Aspartate <=> L-Glutamate + Oxaloacetate  (cytosol)
   Genes: RTMO03310 or RTMO04309

4. L-tyrosine:2-oxoglutarate aminotransferase, EC 2.6.1.5, 2.6.1.57
   L-Glutamate + 3-(4-Hydroxyphenyl)pyruvate <=> 2-Oxoglutarate + L-Tyrosine  (cytosol)
   Genes: RTMO00246 or RTMO04309 or RTMO03795 or RTMO00859 or RTMO03134 or RTMO03310

5. 5-Amino-2-oxopentanoate:2-oxoglutarate aminotransferase, EC 2.6.1.9
   L-Glutamate + 3-(Imidazol-4-yl)-2-oxopropyl => 2-Oxoglutarate + L-Histidinol (hisp_c)  (cytosol)
   Genes: RTMO03795

6. aromatic-amino-acid transaminase, EC 2.6.1.57
   L-Glutamate + 4-Methylthio-2-oxobutanoic => 2-Oxoglutarate + L-Methionine  (cytosol)
   Genes: RTMO00246 or RTMO00859 or RTMO03134

7. L-arogenate:2-oxoglutarate aminotransferase, EC 2.6.1.78
   Oxaloacetate + L-Arogenate => Prephenate + L-Aspartate  (cytosol)
   Genes: RTMO03134 or RTMO00859

8. L-Aspartic acid:oxygen oxidoreductase (deaminating), EC 1.4.3.2, 1.4.3.16
   H2O + L-Aspartate + Oxygen => Ammonium + H2O2 + Oxaloacetate  (cytosol)
   Genes: RTMO03769

9. prephenate hydro-lyase (decarboxylating, EC 4.2.1.91, 4.2.1.51
   Prephenate + H+ => H2O + CO2 + Phenylpyruvate  (cytosol)
   Genes: RTMO00996

10. Prephenate:NAD+ oxidoreductase(decarboxylating), EC 1.3.1.12
   Prephenate + NAD+ => CO2 + NADH + 3-(4-Hydroxyphenyl)pyruvate  (cytosol)
   Genes: RTMO03797

11. L-arogenate:NAD+ oxidoreductase, EC 1.3.1.79, 1.3.1.43
   NAD+ + L-Arogenate => CO2 + NADH + L-Tyrosine  (cytosol)
   Genes: RTMO03797

12. Phosphoenolpyruvate:D-erythrose-4-phosphate C-(1-carboxyvinyl)transferase (phosphate hydrolysing, 2-carboxy-2-oxoethyl-forming), EC 2.5.1.54
   H2O + D-Erythrose + Phosphoenolpyruvate => H+ + Orthophosphate + 2-Dehydro-3-deoxy-D-arabino-heptonate7-phosphate  (cytosol)
   Genes: RTMO02398

13. 2-Dehydro-3-deoxy-D-arabino-heptonate 7-phosphate phosphate-lyase (cyclyzing), EC 4.2.3.4
   2-Dehydro-3-deoxy-D-arabino-heptonate7-phosphate => 3-Dehydroquinate + H+ + Orthophosphate  (cytosol)
   Genes: RTMO04296

14. 3-Dehydroquinate hydro-lyase, EC 4.2.1.10
   3-Dehydroquinate <=> H2O + 3-Dehydroshikimate  (cytosol)
   Genes: RTMO00030

15. Shikimate:NADP+ 3-oxidoreductase, EC 1.1.1.25, 1.1.1.282
   Shikimate (skm_c) + NADP+ <=> NADPH + H+ + 3-Dehydroshikimate  (cytosol)
   Genes: RTMO04918

16. ATP:shikimate 3-phosphotransferase, EC 2.7.1.71
   ATP + Shikimate (skm_c) => Shikimate (skm5p_c) + ADP  (cytosol)
   Genes: RTMO02641

17. Phosphoenolpyruvate:3-phosphoshikimate 5-O-(1-carboxyvinyl)-transferase, EC 2.5.1.19
   Phosphoenolpyruvate + Shikimate (skm5p_c) <=> 5-O-(1-Carboxyvinyl)-3-phosphoshikimate + H+ + Orthophosphate  (cytosol)
   Genes: RTMO04298

18. 5-O-(1-Carboxyvinyl)-3-phosphoshikimate phosphate-lyase (chorismate-forming), EC 4.2.3.5
   5-O-(1-Carboxyvinyl)-3-phosphoshikimate => Chorismate + H+ + Orthophosphate  (cytosol)
   Genes: RTMO04295

19. Chorismate pyruvate-lyase (amino-accepting), EC 4.1.3.27
   Chorismate + L-Glutamine => Pyruvate + L-Glutamate + H+ + Anthranilate  (cytosol)
   Genes: RTMO02969 or RTMO03788

20. chorismate pyruvate-lyase (amino-accepting, EC 4.1.3.27
   H2O + Pyruvate + H+ + Anthranilate => Ammonium + Chorismate  (cytosol)
   Genes: RTMO02969 or RTMO03788

21. Chorismate pyruvatemutase, EC 5.4.99.5
   Chorismate => Prephenate  (cytosol)
   Genes: RTMO02398 or RTMO04297 or RTMO00995

22. N-(5-Phospho-D-ribosyl)anthranilate:pyrophosphate phosphoribosyl-transferase, EC 2.4.2.18
   5-Phospho-alpha-D-ribose 1-diphosphate + Anthranilate => Pyrophosphate + H+ + N-(5-Phospho-D-ribosyl)anthranilate  (cytosol)
   Genes: RTMO03790

23. N-(5-Phospho-beta-D-ribosyl)anthranilate ketol-isomerase, EC 5.3.1.24
   N-(5-Phospho-D-ribosyl)anthranilate <=> 1-(2-Carboxyphenylamino)-1'-deoxy-D-ribulose  (cytosol)
   Genes: RTMO03792

24. 1-(2-Carboxyphenylamino)-1-deoxy-D-ribulose-5-phosphate carboxy-lyase(cyclizing), EC 4.1.1.48
   1-(2-Carboxyphenylamino)-1'-deoxy-D-ribulose + H+ => H2O + CO2 + Indoleglycerol  (cytosol)
   Genes: RTMO03791

25. L-serine hydro-lyase [adding 1-C-(indol-3-yl)glycerol 3-phosphate, EC 4.2.1.20
   L-Serine + Indoleglycerol => H2O + Glyceraldehyde 3-phosphate + L-Tryptophan  (cytosol)
   Genes: RTMO03793 or RTMO03794

26. Tryptophan synthase (indoleglycerol phosphate), EC 4.1.2.8, 4.2.1.20
   Indoleglycerol => Glyceraldehyde 3-phosphate + Indole  (cytosol)
   Genes: RTMO05983

27. L-serine hydro-lyase (adding indole, EC 4.2.1.122
   Indole + L-Serine => H2O + L-Tryptophan  (cytosol)
   Genes: RTMO03793 or RTMO03794

Genes: RTMO03310, RTMO04309, RTMO03769, RTMO03793, RTMO03794, RTMO00140, RTMO00246, RTMO03134, RTMO03795, RTMO00859, RTMO03797, RTMO02969, RTMO03788, RTMO03790, RTMO00996, RTMO04295, RTMO02398, RTMO04297, RTMO00995, RTMO02641, RTMO04918, RTMO04296, RTMO00030, RTMO04298, RTMO03791, RTMO03792, RTMO05983